cysteine synthase B (Cysteine synthase B, cysM, UniProt P16703)

Organism: Escherichia coli K-12
Cofactors: Pyridoxal 5'-phosphate
EC: 2.5.1.47
Copies in the complex: 2

Function
Involved in cysteine biosynthetic process from serine. Two cysteine synthase enzymes are found. Both catalyze the same reaction. Cysteine synthase B can also use thiosulfate in place of sulfide to give cysteine thiosulfonate as a product.

Reactions catalysed
Hydrogen sulfide + O-Acetylserine <=> L-Cysteine + Acetic acid + Hydrogen Ion
L-Cysteine => Hydrogen Ion + Hydrogen sulfide + 2-Aminoacrylic acid
O-Acetylserine + Thiosulfate => Cysteine-S-sulfate + Acetic acid